Type: protein
Organism: Homo sapiens

Curated causal relations that act on it:
NEDD4L (E3 ubiquitin-protein ligase NEDD4-like) destabilizes [this protein] by ubiquitination.
  Evidence (PMID 15489223; Didelphis virginiana, OK cell): The presence of albumin triggers the formation of an endocytic complex that includes ClC-5. (iii) Nedd4-2 is recruited to this complex and ubiquitinates ClC-5. This ubiquitination by Nedd4-2 shunts ClC-5 into the albumin uptake/degradative pathway.

Regulated entity: CLCN5
Identifier: P51795
Protein name: H(+)/Cl(-) exchange transporter 5